Galectin-9 (gene LGALS9, UniProt Q3MHZ8, BMDBP02062)

Organism: Bos taurus
Type: enzyme
General function: Involved in sugar binding
Specific function: Binds galactosides. Has high affinity for the Forssman pentasaccharide. Ligand for HAVCR2/TIM3. Binding to HAVCR2 induces T-helper type 1 lymphocyte (Th1) death. Also stimulates bactericidal activity in infected macrophages by causing macrophage activation and IL1B secretion which restricts intracellular bacterial growth. Ligand for P4HB; the interaction retains P4HB at the cell surface of Th2 T helper cells, increasing disulfide reductase activity at the plasma membrane, altering the plasma membrane redox state and enhancing cell migration. Ligand for CD44; the interaction enhances binding of SMAD3 to the FOXP3 promoter, leading to up-regulation of FOXP3 expression and increased induced regulatory T (iTreg) cell stability and suppressive function. Promotes ability of mesenchymal stromal cells to suppress T-cell proliferation. Expands regulatory T-cells and induces cytotoxic T-cell apoptosis following virus infection. Activates ERK1/2 phosphorylation inducing cytokine (IL-6, IL-8, IL-12) and chemokine (CCL2) production in mast and dendritic cells. Inhibits degranulation and induces apoptosis of mast cells. Induces maturation and migration of dendritic cells. Inhibits natural killer (NK) cell function. Can transform NK cell phenotype from peripheral to decidual during pregnancy. Astrocyte derived galectin-9 enhances microglial TNF production. May play a role in thymocyte-epithelial interactions relevant to the biology of the thymus. May provide the molecular basis for urate flux across cell membranes, allowing urate that is formed during purine metabolism to efflux from cells and serving as an electrogenic transporter that plays an important role in renal and gastrointestinal urate excretion. Highly selective to the anion urate.

Associated metabolites:
Sucrose